The Major Intrinsic Protein (MIP) Family (TC 1.A.8) (part 1 of 2)
============================================================

Transporter Classification Database family. Class 1: Channels/Pores; subclass 1.A: α-Type Channels. Superfamily: Major Intrinsic Protein (MIP) Superfamily. 143 transport systems.

1.A.8.1.1  Glycerol facilitator (transports various polyols with decreasing rates as size increases; also transports As(III) and Sb(III)) (Meng et al., 2004)Gram-negative bacteria GlpF of E. coli
Substrates: arsenite(3-), polyol, glycerol
Protein: glpF (P0AER0) - Glycerol uptake facilitator protein - Escherichia coli (strain K12) - 6 TMS - Cell inner membrane / Multi-pass membrane protein
Structures: 1FX8, 1LDA, 1LDF, 1LDI
PMIDs: 2544860, 1372899, 8346018, 9278503, 16738553, 6998951, 11226336, 15919996, 11039922, 11101882, 11964478
Pfam: PF00230

1.A.8.1.2  Aqp1 of 270 aas and 6 TMSs. Induced by NH3 but not CO2, but transports both gases. Aqp1 is found in the plasma membrae as well as the ER/chloroplast. Aqp1 may be involved in photoprotection. It may facilitate the efflux of NH3, preventing the uncoupling effect of high intracellular ammonia concentrations (Matsui et al. 2018).
Example: Aqp1 of Phaeodactylum tricornutum, a marine photoautotrophic diatoms [Eukaryota, Bacillariophyta]
Substrates: ammonia, carbon dioxide
Protein: BBB86745 - BBB86745.1 aquaporin - Phaeodactylum tricornutum - 6 TMS

1.A.8.2.1  Glycerol facilitator Gram-positive bacteria and Haemophilus influenzae GlpF of Bacillus subtilis
Substrates: glycerol
Protein: glpF (P18156) - Glycerol uptake facilitator protein - Bacillus subtilis (strain 168) - 7 TMS - Cell membrane / Multi-pass membrane protein
PMIDs: 8436953, 9579061, 9384377, 2127799
Pfam: PF00230

1.A.8.2.2  Mixed function glycerol facilitator/aquaporin, GlpF Gram-positive bacteria GlpF of Lactococcus lactis
Substrates: water, glycerol
Protein: gla (P22094) - Glycerol facilitator-aquaporin gla - Lactococcus lactis subsp. cremoris (Streptococcus cremoris) - 6 TMS - Cell membrane / Multi-pass membrane protein
PMIDs: 1674655, 1674656, 11320116
Pfam: PF00230

1.A.8.2.3  Probable glycerol uptake facilitator protein
Example: GlpF of Mycoplasma gallisepticum ) [Bacteria, Tenericutes]
Substrates: glycerol
Protein: glpF (P52280) - Probable glycerol uptake facilitator protein - Mycoplasmoides gallisepticum (strain R(low / passage 15 / clone 2)) (Mycoplasma gallisepticum) - 6 TMS - Cell membrane / Multi-pass membrane protein
PMIDs: 12949158
Pfam: PF00230

1.A.8.2.4  GlpF1; transports water, dihydroxyacetone and glycerol as well as D,L-lactic acid (Bienert et al. 2013).
Example: GlpF1 of Lactobacillus plantarum [Bacteria, Firmicutes]
Substrates: water, rac-lactic acid, dihydroxyacetone, glycerol
Protein: C6VJ63 - Glycerol uptake facilitator protein - Lactobacillus plantarum (strain JDM1) - 6 TMS

1.A.8.2.5  GlpF2. Transporter of water, dihydroxyacetone and glycerol (Bienert et al. 2013).
Example: GlpF2 of Lactobacillus plantarum [Bacteria, Firmicutes]
Substrates: water, dihydroxyacetone, glycerol
Protein: D7V7W8 - MIP family glycerol uptake facilitator protein GlpF - Lactobacillus plantarum subsp. plantarum ATCC 14917 - 6 TMS

1.A.8.2.6  GlpF3. Transports water, dihydroxyacetone and glycerol (Bienert et al. 2013).
Example: GlpF3 of Lactobacillus plantarum [Bacteria, Firmicutes]
Substrates: water, dihydroxyacetone, glycerol
Protein: D7V8E7 - MIP family glycerol uptake facilitator protein GlpF - Lactobacillus plantarum subsp. plantarum ATCC 14917 - 6 TMS

1.A.8.2.7  GlpF4. Transports water, dihydroxyacetone and glycerol as well as D,L-lactic acid (Bienert et al. 2013).
Example: GlpF4 of Lactobacillus plantarum [Bacteria, Firmicutes]
Substrates: water, dihydroxyacetone, glycerol
Protein: D7VEY8 - MIP family glycerol uptake facilitator protein GlpF - Lactobacillus plantarum subsp. plantarum ATCC 14917 - 6 TMS

1.A.8.2.8  Putative aquaporin, GlpF6. Probably transports water, glycerol and dihydroxyacetone (Bienert et al. 2013).
Example: GlpF6 of Lactobacillus plantarum [Bacteria, Firmicutes]
Substrates: water, dihydroxyacetone, glycerol
Protein: D7VC84 - MIP family glycerol uptake facilitator protein GlpF - Lactobacillus plantarum subsp. plantarum ATCC 14917 - 6 TMS

1.A.8.2.9  Glycerol facilitator, GlpF, of 248 aas and 6 TMSs
Example: GlpF of Blattabacterium sp. subsp. Blattella germanica (strain Bge) (Blattella germanica symbiotic bacterium) [Bacteria, Bacteroidetes]
Substrates: glycerol
Protein: D0JBC9 - Putative glycerol diffusion channel - Blattabacterium sp. subsp. Blattella germanica (strain Bge) - 6 TMS

1.A.8.2.10  Aquaglyceroporin of 270 aas and 6 TMSs.
Example: Aquaporin of Paramecium bursaria chlorella virus MT325 [Viruses, Phycodnaviridae]
Substrates: water, glycerol
Protein: ABT13584.1 - hypothetical protein MT325_M030R - Paramecium bursaria chlorella virus MT325 - 6 TMS

1.A.8.2.11  Lmo1539 of 272 aas and 7 possible TMSs. Lmo1539 is related to activation of the LiaR-mediated stress defense mechanism and is induced by treatment with nisin (TC# 1.C.20.1.1) (Pinilla et al. 2021).
Example: Lmo1539 of Listeria monocytogenes [Bacteria, Terrabacteria group]
Protein: lmo1539 (Q8Y6Z1) - Lmo1539 protein - Listeria monocytogenes serovar 1/2a (strain ATCC BAA-679 / EGD-e) - 7 TMS - Membrane / Multi-pass membrane protein

1.A.8.2.12  Aquaglyceroporin, AagP, of 298 aas and 6 TMSs. This protein transports water, glycerol and H2O2. It catalyzes H2O2 efflux during glycerol uptake and contributes to virulence in mice (Zhu et al. 2023).
Example: AagP of Streptococcus suis [Bacteria, Bacillota]
Substrates: hydrogen peroxide, water, glycerol
Protein: CZA75502.1 - glycerol uptake facilitator protein%2C putative - Streptococcus suis - 6 TMS

1.A.8.3.1  Aquaporin Z (under sigma S control; induced at the onset of stationary phase) (Mallo and Ashby, 2006)Enteric bacteria AqpZ of E. coli (P60844)
Substrates: water
Protein: aqpZ (P60844) - Aquaporin Z - Escherichia coli (strain K12) - 6 TMS - Cell inner membrane / Multi-pass membrane protein
Structures: 1RC2, 2ABM, 2O9D, 2O9E, 2O9F, 2O9G, 3NK5, 3NKA, 3NKC
PMIDs: 7493926, 9137831, 8905232, 9278503, 16738553, 10400575, 10518952, 11493683, 10518953, 10487750, 15919996, 14691544, 10931322
Pfam: PF00230

1.A.8.4.1  Channel protein Cyanobacteria Copper homeostasis protein (SmpX) of Synechococcus sp.
Substrates: water, molecule
Protein: AQP11 (Q8NBQ7) - Aquaporin-11 - Homo sapiens (Human) - 7 TMS - Membrane / Multi-pass membrane protein
OMIM: 609914
PMIDs: 16303743, 15489334
Pfam: PF00230

1.A.8.4.2  Aquaporin-12A (AQP-12) of 295 aas and probably 7 TMSs with an extra N-terminal TMS. Bears a C-terminal KKXX-like ER retention sequence and is found intracelllularly (Ishibashi 2006). It is expressed in elevated amounts in exocrine glandular cells of the pancreas (Danielsson et al. 2014).
Example: AQP12A of Homo sapiens [Eukaryota, Metazoa]
Protein: AQP12A (Q8IXF9) - Putative aquaporin-12A - Homo sapiens (Human) - 3 TMS - Membrane / Multi-pass membrane protein
PMIDs: 15809071
Pfam: PF00230

1.A.8.4.3  Aquaporin 10, Aqp10 of 259 aas and 6 TMSs
Example: Aqp10 of Haemonchus contortus (Barber pole worm) [Eukaryota, Metazoa]
Substrates: water, molecule
Protein: U6PXB1 - Putative aquaporin-10 - Haemonchus contortus (Barber pole worm) - 6 TMS

1.A.8.4.4  Aquaporin of 263 aas and 7 TMSs (Stavang et al. 2015).
Example: Aquaporin of the salmon leach, Lepeophtheirus salmonis [Eukaryota, Metazoa]
Substrates: water
Protein: ALA27403 - ALA27403.1 aquaporin - Lepeophtheirus salmonis - 7 TMS

1.A.8.4.5  Aquaporin of 256 aas with 6 TMSs in a 3 (N-terminus) + 3 TMS (C-terminus) arrangement (Zhou et al. 2018).
Example: Aqp of Blomia tropicalis (mite) [Eukaryota, Metazoa]
Substrates: water
Protein: ARX80212.1 - aquaporin - Blomia tropicalis - 3 TMS

1.A.8.4.6  Aquaporin of 261 aas and 6 TMSs. Aquaporins may not play major roles in adapting to longterm survival in brackish water or they be regulated by non-transcriptional mechanisms like post-translational modifications (Misyura et al. 2020).
Example: Aqp of Aedes aegypti (Yellowfever mosquito) (Culex aegypti) [Eukaryota, Opisthokonta]
Substrates: water
Protein: AQP (Q16GU8) - Aquaporin - Aedes aegypti (Yellowfever mosquito) - 5 TMS - Membrane / Multi-pass membrane protein

1.A.8.5.1  FPS1 glycerol efflux facilitator (important for maintaining osmotic balance during mating-induced yeast cell fusion and for tolerating hypoosmotic shock; also transports arsenite and antimonite) Yeast FPS1 protein of Saccharomyces cerevisiae
Substrates: arsenite(3-), antimonite, water, glycerol
Protein: FPS1 (P23900) - Glycerol uptake/efflux facilitator protein - Saccharomyces cerevisiae (strain ATCC 204508 / S288c) (Baker's yeast) - 6 TMS - Membrane / Multi-pass membrane protein
PMIDs: 1648479, 9169871, 7729414, 14562106, 16847258, 17330950, 17563356, 18407956
Pfam: PF00230

1.A.8.5.2  Fps1 hyperactive orthologue of the S. cerevisiae Fps1 (1.A.8.5.1) (Geijer et al., 2012).
Example: Fps1 of Ashbya gossypii (Q75CI7) [Eukaryota, Fungi]
Substrates: molecule
Protein: Q75CI7 - ACL068Wp - Ashbya gossypii (strain ATCC 10895 / CBS 109.51 / FGSC 9923 / NRRL Y-1056) (Yeast) - 6 TMS
PMIDs: 15001715
Pfam: PF00230

1.A.8.6.1  Aqy1, aquaporin (mediates H2O efflux during sporulation) (spore maturation) (Sidoux-Walter et al., 2004)YeastAqy1 of Saccharomyces cerevisiae
Substrates: water
Protein: B3IUC4 - Aquaporin Aqy1 - Saccharomyces cerevisiae (Baker's yeast) - 5 TMS
PMIDs: 9872396, 7731988, 7813418, 1574125, 9169867, 9169870, 9169868, 7670463, 9169869, 8091229, 8641269, 8196765, 9169871, 9169872, 9169873, 9169874, 9169875
Pfam: PF00230

1.A.8.6.2  Aquaporin-2 Aqy2 (plays a role in reducing surface hydrophobicity promoting cell dispersion during starvation and reproduction)YeastAqy2 of Saccharomyces chevalieri
Substrates: water
Protein: AQY2 (P0CD89) - Aquaporin-2 - Saccharomyces cerevisiae (Baker's yeast) - 6 TMS - Endoplasmic reticulum membrane / Multi-pass membrane protein
PMIDs: 10870101, 9765289, 11158584, 11168368, 12450819, 15184134
Pfam: PF00230

1.A.8.6.3  Aquaporin, Aqy1 (PIP2-7 7). The subangstron (0.88Å) structure is available (Kosinska Eriksson et al. 2013). the H-bond donor interactions of the NPA motif''s asparagine residues to passing water molecules are revealed. A polarized water-water H-bond configuration is observed within the channel. Four selectivity filter water positions are too closely spaced to be simultaneously occupied. Strongly correlated movements break the connectivity of selectivity filter water molecules to other water molecules within the channel, thereby preventing proton transport via a Grotthuss mechanism.
Example: Aqy1 of Komagataella pastoris (Pichia pastoris) [Eukaryota, Fungi]
Substrates: water
Protein: F2QVG4 - Aquaporin PIP2-7 7 - Komagataella pastoris (strain ATCC 76273 / CBS 7435 / CECT 11047 / NRRL Y-11430 / Wegner 21-1) (Yeast) - 6 TMS
Structures: 2W1P, 2W2E, 3ZOJ, 5BN2

1.A.8.6.4  Water and CO2 permeable aquaporin, AQP1, of an edible mycorhizal fungus (desert truffles) (Navarro-Ródenas et al. 2012).
Example: AQP1 of Terfezia claveryi [Eukaryota, Fungi]
Substrates: water, carbon dioxide
Protein: H6B4G1 - Aquaporin 1 - Terfezia claveryi - 7 TMS

1.A.8.7.1  Glycerol facilitator, Yf1054c (70.5 kDa protein) (Oliveira et al., 2003)Yeast Yf1054c of Saccharomyces cerevisiae (P43549)
Substrates: boric acid, urea, glycerol
Protein: E3UN01 - X intrinsic protein - Nicotiana tomentosiformis (Tobacco) - 7 TMS
Pfam: PF00230

1.A.8.7.2  Potato X intrinsic protein, XIP1. Transports glycerol, urea and boric acid, but not water (Bienert et al., 2011).
Example: XIP1-1 of Solanum tuberosum (E3UMZ6) [Eukaryota, Viridiplantae]
Substrates: boric acid, urea, glycerol
Protein: E3UMZ6 - X intrinsic protein - Solanum tuberosum (Potato) - 7 TMS

1.A.8.7.3  Morning glory XIP-1-1-α. Transports glycerol, urea and boric acid, but not water (Bienert et al., 2011).
Example: XIP1 of Ipomoea nil (E3UMZ5) [Eukaryota, Viridiplantae]
Substrates: boric acid, urea, glycerol
Protein: E3UMZ5 - X intrinsic protein - Ipomoea nil (Japanese morning glory) - 7 TMS
Pfam: PF00230

1.A.8.7.4  Major intrinsic protein superfamily, aquaporin-like protein. MIP2, of 247 aas and 6 TMSs.
Example: MIP2 of Chlamydomonas reinhardtii (Chlamydomonas smithii) [Eukaryota, Viridiplantae]
Substrates: water

1.A.8.7.5  Aquaporin F (AqpF) of 321 aas and 6 TMSs. It transports water and glycerol, but additionally transporters hydrogen peroxide (H2O2) for signaling purposes (Laothanachareon et al. 2023). It may be the only aquaporin capable of H2O2 transport and signalling.
Example: AqpF of Aspergillus niger [Eukaryota, Fungi, Ascomycota]
Substrates: hydrogen peroxide, water, glycerol
Protein: SPB49917.1 - unnamed protein product - Aspergillus niger - 6 TMS

1.A.8.8.1  Aquaporin 1 (CO2-permeable and water-selective)Animals Aquaporin 1 (AQP1) of Homo sapiens
Substrates: potassium(1+), monoatomic monocation, hydrogen peroxide, dinitrogen oxide, water, ammonia, dioxygen, carbon dioxide
Protein: AQP1 (P29972) - Aquaporin-1 - Homo sapiens (Human) - 6 TMS - Membrane / Multi-pass membrane protein
Structures: 1FQY, 1H6I, 1IH5, 4CSK, 6POJ
OMIM: 107776, 110450
PMIDs: 1722319, 8340403, 8703970, 7517253, 19054851, 12853948, 15489334, 2007592, 1373524, 7677994, 7507481, 18691976, 7518771, 9177353, 11034202, 11532455, 11171962, 7521882, 7521540
Pfam: PF00230

1.A.8.8.2  The lens fiber MIP aquaporin (Aqp0) of B. taurus (forms membrane junctions in vivo and double layered crystals in vitro that resemble the in vivo junctions). The water pore is closed in the in vitro structure (Gonen et al., 2004b). It interacts directly with the intracellular loop of connexin 45.6 via its C-terminal extension (Yu et al., 2005). Forms human cataract lens membranes (Buzhynskyy et al., 2007). AqpO catalyzes Zn2+-modulated water permeability as a cooperative tetramer (Nemeth-Cahalan et al., 2007).AnimalsMajor intrinsic protein (MIP) of Bos taurus
Protein: MIP (P06624) - Lens fiber major intrinsic protein - Bos taurus (Bovine) - 6 TMS - Cell membrane / Multi-pass membrane protein
Structures: 1YMG, 2B6P, 2C32, 1sor, 2b6o, 3m9i
PMIDs: 6207938, 3882455, 2176601, 9375569
Pfam: PF00230

1.A.8.8.3  The BIB aquaporin of D. melanogaster (transports ions by a channel mechanism involving E71 in TMS1) (Yool, 2007). AnimalsBig brain (BIB) of Drosophila melanogaster
Substrates: ion
Protein: bib (P23645) - Neurogenic protein big brain - Drosophila melanogaster (Fruit fly) - 5 TMS - Membrane / Multi-pass membrane protein
PMIDs: 1692392, 10731132, 12537572, 12537569, 1483394, 9367444, 11923418, 14990474, 18327897
Pfam: PF00230

1.A.8.8.4  Aqp6 aquaporin (also transports NO3- and other anions at acidic pH or in the presence of Hg2+) (Ikeda et al., 2002)AnimalsAqp6 of Homo sapiens
Substrates: chloride, anion, water, nitric acid
Protein: AQP6 (Q13520) - Aquaporin-6 - Homo sapiens (Human) - 6 TMS - Cytoplasmic vesicle membrane / Multi-pass membrane protein
Structures: 1S6E
OMIM: 601383
PMIDs: 8812490, 16541075
Pfam: PF00230

1.A.8.8.5  Aquaporin-4 (AQP4) (2 splice variants; the shorter assembles into functional, tetrameric square arrays; the longer is palmitoylated on N-terminal cysteyl residues) (Suzuki et al., 2008). Six splice variants have been identified. The longest, Aqp4e, has a novel N-terminal domain and forms a water channel in the plasma membrane. Various shorter variants don't (Moe et al., 2008). AQP4, like AQP0 (1.A.8.8.2), forms water channels but also forms adhesive junctions (Engel et al., 2008). (causes cytotoxic brain swelling in mice (Yang et al., 2008)) Mice lacking Aqp4 have impaired olfactions (Lu et al., 2008). The crystal structure is known to 2.8 Å resolution (Tani et al., 2009). The structure reveals 8 water molecules in the channel, supporting a hydrogen-bond isolation mechanism and explains its fast and selective water conduction and proton exclusion (Tani et al., 2009).
Example: AQP4 of Homo sapiens (P55087) [Animals]
Substrates: water
Protein: AQP4 (P55087) - Aquaporin-4 - Homo sapiens (Human) - 6 TMS - Membrane / Multi-pass membrane protein
Structures: 3GD8, 2d57, 2zz9, 3iyz
OMIM: 600308
PMIDs: 7559426, 8601457, 8855281, 15489334
Pfam: PF00230

1.A.8.8.6  Aqp1 water channel of the sleeping chironomid (functions in water removal during anhydrobiosis, Kikawada et al., 2008).
Example: Aqp1 of Polypedilum vanderplanki (A5A7N9) [Animals]
Substrates: water
Protein: A5A7N9 - Aqp1 - Polypedilum vanderplanki (sleeping chironomid) - 6 TMS - Cell outer membrane / Peripheral membrane protein
PMIDs: 18082130
Pfam: PF00230

1.A.8.8.7  Aqp2 water channel of the sleeping chironomid (functions in water homeostasis during anhydrobiosis (Kikawada et al., 2008).
Example: Aqp2 of Polypedilum vanderplanki (A5A7P0) [Animals]
Substrates: water
Protein: A5A7P0 - Aqp2 - Polypedilum vanderplanki (sleeping chironomid) - 6 TMS - Cell outer membrane / Peripheral membrane protein
PMIDs: 18082130
Pfam: PF00230

1.A.8.8.8  Vasopressin-sensitive aquaporin-2 (Aqp2) in the apical membrane of the renal collecting duct (Fenton et al., 2008)AnimalsAqp2 of Homo sapiens (P41181)
Substrates: water
Protein: AQP2 (P41181) - Aquaporin-2 - Homo sapiens (Human) - 6 TMS - Apical cell membrane / Multi-pass membrane protein
Structures: 4NEF, 4OJ2, 6QF5
OMIM: 107777, 125800
PMIDs: 8140421, 7522228, 7524315, 7510718, 11929850, 15489334, 12194985, 8882880, 9302264, 9048343, 9402087, 9550615, 9649557, 9745427, 12191971, 12050236, 15509592, 16120822, 16361827, 16845277, 19585583, 19701945
Pfam: PF00230

1.A.8.8.9  Aquaporin 5 (x-ray structure at 2.0 Å resolution is available) (Horsefield et al., 2008).
Example: Aquaporin 5 of Homo sapiens (P55064) [Animals]
Substrates: water
Protein: AQP5 (P55064) - Aquaporin-5 - Homo sapiens (Human) - 6 TMS - Membrane / Multi-pass membrane protein
Structures: 3D9S, 5C5X, 5DYE
OMIM: 600442
PMIDs: 8621489, 15489334
Pfam: PF00230

1.A.8.8.10  Water and urea transporting aquaporin (cockroach) (Herraiz et al., 2011).
Example: Aquaporin of Blatella germanica (G8YY04) [Eukaryota, Metazoa]
Substrates: water, urea
Protein: G8YY04 - Aquaporin - Blattella germanica (German cockroach) - 6 TMS
PMIDs: 21993792

1.A.8.8.11  Water channel, Aqp1; inhibited by HgCl2 and tetraethylammonium. Plays a role in water homeostasis during blood feeding and humidity adaptation of A. gambiae, a major mosquito vector of human malaria in Africa (Liu et al., 2011).
Example: Aqp1 of Anopheles gambiae (F2YNF6) [Eukaryota, Metazoa]
Substrates: water
Protein: F2YNF6 - Aquaporin water channel - Anopheles gambiae (African malaria mosquito) - 6 TMS
PMIDs: 21444767
Pfam: PF00230

1.A.8.8.12  Aquaporin, Aqp1 in the gall fly. Transports water but not glycerol or urea. Promotes freeze-tolerance (Philip et al., 2011).
Example: Aqp1 of Eurosta solidaginis (E4W5Y5) [Eukaryota, Metazoa]
Substrates: water
Protein: E4W5Y5 - Aquaporin - Eurosta solidaginis (Goldenrod gall fly) - 6 TMS
PMIDs: 21307072
Pfam: PF00230

1.A.8.8.13  The Drosophila melanogaster integral protein, DRIP (Ishida et al., 2012).
Example: Aqp, DRIP of Drosophila melanogaster (Q9V5Z7) [Eukaryota, Metazoa]
Substrates: molecule
Protein: Drip (Q9V5Z7) - Aquaporin - Drosophila melanogaster (Fruit fly) - 6 TMS - Membrane / Multi-pass membrane protein
PMIDs: 10731132, 12537572
Pfam: PF00230

1.A.8.8.14  Lens fiber major intrinsic protein (MIP26) (MP26)
Example: MIP26 of Rana pipiens [Eukaryota, Metazoa]
Substrates: molecule
Protein: MIP (Q06019) - Lens fiber major intrinsic protein - Lithobates pipiens (Northern leopard frog) (Rana pipiens) - 7 TMS - Cell membrane / Multi-pass membrane protein
PMIDs: 7916707
Pfam: PF00230

1.A.8.8.15  Mercury-sensitive whitefly aquaporin-1 of the specialized filter chamber of the alimentary tract (Mathew et al. 2011).
Example: Aquaporin-1 of Bemisia tabaci [Eukaryota, Metazoa]
Substrates: water
Protein: B5L019 - Aquaporin 1 - Bemisia tabaci (Sweetpotato whitefly) - 6 TMS

1.A.8.8.16  Aquaporin-1 or Aquaporin1, Aqp1, of 258 aas and 6 TMSs. Three Aqp1 isoforms are differentially regluated by the function of the vasotocin (AVTR) and isotocin (ITR) receptors (Martos-Sitcha et al. 2015). Aqp1aa, one of two isoforms in teleosts, may play a role in spermatogenesis in Cynoglossus semilaevis (Guo et al. 2017).
Example: Aqp1 of Sparus aurata (Gilthead sea bream) [Eukaryota, Metazoa]
Substrates: water
Protein: Q32ZE5 - Aquaporin 1 - Sparus aurata (Gilthead sea bream) - 6 TMS

1.A.8.8.17  Aquaporin-3, Aqp-3 of 271 aas. Transports water, glycerol, hydrogen peroxide and urea (Geadkaew et al. 2015). AQP3 induces the production of chemokines such as CCL24 and CCL22 through regulating the amount of cellular H2O2 in M2 polarized alveolar macrophages, implying a role of AQP3 in asthma (Ikezoe et al. 2016).
Example: Aqp3 of Opisthorchis viverrini (liver fluke) [Eukaryota, Metazoa]
Substrates: hydrogen peroxide, water, urea, glycerol
Protein: AIZ03631 - AIZ03631.1 aquaporin 3 - Opisthorchis viverrini - 6 TMS

1.A.8.8.18  Aqp-x2 water channel in the luminal epithelium of urinary bladder cells and lungs. Responsive to Vasotocin (AVT) (Shibata et al. 2015).
Example: Aqp-x2 of Xenopus laevis [Eukaryota, Metazoa]
Substrates: water
Protein: aqp2l.S (B6ZHB9) - Aquaporin-x2 - Xenopus laevis (African clawed frog) - 6 TMS

1.A.8.8.19  Contractile vacuole aquaporin of 295 aas and 6 TMSs, Aqp. Shown to transport water, accounting for the high water permeability of the contractile vacuole (Nishihara et al. 2008).
Example: Aqp of Amoeba proteus (Amoeba) (Chaos diffluens) [Eukaryota, Amoebidae]
Substrates: water
Protein: A7BIX4 - Aquaporin - Amoeba proteus (Amoeba) - 6 TMS

1.A.8.8.20  Channel protein
Example: Copper homeostasis protein (SmpX) of Synechococcus sp. [Bacteria, Cyanobacteria]
Protein: Q55998 - SMPX aka SEC0003 - Synechococcus sp - 6 TMS - Cell inner membrane / Multi-pass membrane protein
PMIDs: 7632713
Pfam: PF00230

1.A.8.8.21  Aquaporin x5 of 273 aas and 6 TMSs, Aqp-x5. The sequence reveals a mercurial-sensitive cysteine and a putative phosphorylation motif site for protein kinase A at Ser-257 (Kubota et al. 2006). A swelling assay using Xenopus oocytes revealed that AQP-x5 facilitated water permeability. Expression of AQP-x5 mRNA was restricted to the skin, brain, lungs and testes. Immunofluorescence and immunoelectron microscopical studies using an anti-peptide antibody (ST-156) against the C-terminal region of the AQP-x5 protein revealed the presence of immunopositive cells in the skin, with the label predominately localized in the apical plasma membrane of the secretory cells of the small granular glands. These glands are unique both in being close to the epidermal layer of the skin and in containing mitochondria-rich cells with vacuolar H+-ATPase dispersed among its secretory cells. Results from immunohistochemical experiments on the mucous or seromucous glands of several other anurans verified this result (Kubota et al. 2006).
Example: Aqp-x5 of Xenopus laevis (African clawed frog) [Bacteria, Proteobacteria]
Substrates: water
Protein: Q0PCW5 - Aquaporin-x5 - Xenopus laevis (African clawed frog) - 6 TMS

1.A.8.8.22  Aqp-1A of 258 aas and 6 TMSs, DRIP1. Transports water but not glycerol or urea. Functions in water homeostasis in many tissues and stages of development (Lu et al. 2018). An aquaporin in the beet armyworm, Spodoptera exigua, (79% identical to the one in Chilo suppressalis, mediates cell shape change required for cellular immunity (Ahmed and Kim 2019).
Example: Aqp-1A of Chilo suppressalis (Asiatic rice borer moth) [Eukaryota, Metazoa]
Substrates: water
Protein: H9BF90 - Aquaporin-1 variant A - Chilo suppressalis (Asiatic rice borer moth) - 6 TMS

1.A.8.8.23  Aqp-2A of 269 aas and 6 TMSs, DRIP2. Transports water but not glycerol or urea. Functions in water homeostasis in many tissues and stages of development (Lu et al. 2018).
Example: Aqp-2A of Chilo suppressalis (Asiatic rice borer moth) [Eukaryota, Metazoa]
Substrates: water, urea
Protein: W8DT73 - AQP-2 variant A - Chilo suppressalis (Asiatic rice borer moth) - 6 TMS

1.A.8.8.24  Big brain-like protein of 309 aas and 6 probable TMSs, BibL1 (Lind et al. 2017).
Example: BibL1 of the euryhaline bay barnacle, Balanus improvisus (Darwin, 1854) (Amphibalanus improvisus) [Eukaryota, Metazoa]
Substrates: water
Protein: ARA90648.1 - big brain-like 1, partial - Amphibalanus improvisus - 5 TMS

1.A.8.8.25  Aquaporin 1, AQP1, of 261 aas and 6 TMSs, which selectively transports water (Lind et al. 2017).
Example: AQP1 of the euryhaline bay barnacle Balanus improvisus (Darwin, 1854) (Amphibalanus improvisus) [Eukaryota, Metazoa]
Substrates: water
Protein: ARA90635.1 - water aquaporin 1 splice variant 1 - Amphibalanus improvisus - 6 TMS

1.A.8.8.26  Aquaporin (Aqp) of 458 aas, 6 N-terminal TMSs and a 200 aa hydrophilic C-terminal domain.
Example: Aqp of Blomia tropicalis (mite) [Eukaryota, Metazoa]
Substrates: water
Protein: ARX80213.1 - aquaporin - Blomia tropicalis - 5 TMS

1.A.8.8.27  Aquaglyceroporin, Glp1, of 269 aas and 6 TMSs. Transports glycerol and water (Tsujimoto et al. 2017).
Example: Glp1 of Cimex lectularius (Bed bug) (Acanthia lectularia) [Eukaryota, Metazoa]
Substrates: water, glycerol
Protein: XP_014257049.1 - aquaporin AQPcic-like isoform X1 - Cimex lectularius - 6 TMS

1.A.8.8.28  Aquaporin-2, Aqp2, of 275 aas and 6 TMSs.It is subject to hyperosmotic stimulation in Chick Kidney (Sugiura et al. 2008). It is highly similar to the quail (Coturnix coturnix) ortholog which has been studied and shown to be a mercury-inhibited, vasotocin-sensitive water channel in the kidney (Yang et al. 2004).
Example: Aqp2 of Gallus gallus [Eukaryota, Metazoa]
Substrates: water
Protein: NP_001279001.1 - aquaporin-2 - Gallus gallus - 6 TMS

1.A.8.8.29  Aquaporin/glycerol transporter of 294 aas and 6 TMSs. Tandem duplication (TD) was the major mechanism of gene expansion in echinoderms and hemichordates, which, together with whole genome duplications (WGD) in the chordate lineage, continued to shape the genomic repertoires in craniates. Molecular phylogenies indicated that Aqp3-like and Aqp13-like channels were the probable stem subfamilies in craniates, with WGD generating Aqp9 and Aqp10 in gnathostomes but Aqp7 arising through TD in Osteichthyes (Yilmaz et al. 2020).
Example: Aqp of Saccoglossus kowalevskii (Acorn worm) [Eukaryota, Metazoa]
Substrates: water, glycerol
Protein: B5THM7 - Aquaporin protein - Saccoglossus kowalevskii (Acorn worm) - 6 TMS - Membrane / Multi-pass membrane protein

1.A.8.8.30  Aquaporin-A, AqpA of 249 aas and 6 TMSs. Aquaporins may not play major roles in adapting to longterm survival in brackish water or they be regulated by non-transcriptional mechanisms like post-translational modifications (Misyura et al. 2020).
Example: AqpA of Aedes aegypti (Yellowfever mosquito) (Culex aegypti) [Eukaryota, Opisthokonta]
Substrates: water
Protein: AAEL003512 (Q9NHW7) - Aquaporin AQPAe.a - Aedes aegypti (Yellowfever mosquito) (Culex aegypti) - 6 TMS - Membrane / Multi-pass membrane protein

1.A.8.8.31  Aqp1 of 250 aas and 6 TMSs. Aqp1 localizes on the contractile vacuole complex in Paramecium multimicronucleatum (Ishida et al. 2021).
Example: Aqp1 of Paramecium multimicronucleatum [Eukaryota, Ciliophora]
Substrates: water
Protein: BAN57367.1 - aquaporin (macronuclear) - Paramecium multimicronucleatum - 6 TMS

1.A.8.8.32  Major intrinsic protein superfamily, aquaporin-like protein. MIP2, of 247 aas and 6 TMSs.
Example: MIP2 of Chlamydomonas reinhardtii (Chlamydomonas smithii) [Eukaryota, Viridiplantae, Chlorophyta]
Protein: A8IR22 - Major intrinsic protein superfamily, aquaporin-like protein - Chlamydomonas reinhardtii - 5 TMS

1.A.8.9.1  Aquaporin 3 (permeable to water and glycerol) (expressed in the plasma membrane of basal epidermal cells in the skin; loss of function prevents skin tumorigenesis and epidermal cell proliferation (Hara-Chikuma and Verkman, 2008)).
Example: Aquaporin 3 of Rattus norvegicus (P47862) [Animals]
Substrates: water, glycerol
Protein: Aqp3 (P47862) - Aquaporin-3 - Rattus norvegicus (Rat) - 6 TMS - Membrane / Multi-pass membrane protein
PMIDs: 7526388, 15489334, 7517548
Pfam: PF00230

1.A.8.9.2  Aquaporin-9 (Aqp9) (permeable to glycerol, urea, polyols, carbamides, purines, pyrmidines, nucleosides, monocarboxylates, and pentavalent methylated arsenicals (McDermott et al., 2009), but poorly permeable to water and not permeable to β-hydroxybutyrate) (Carbrey et al., 2003). (Regulated by CFTR and NHERF1 in response to cyclic AMP (Pietrement et al., 2008)) The 7 Å projection structure and a homology model reveal that pore-lining residues to the hydrophobic edge of the tripathic pore of GlpF (1.A.8.1.1) provide the basis for broad substrate specificity (Viadiu et al., 2007).
Example: Aqp9 of Rattus norvegicus (P56627) [Animals]
Substrates: monocarboxylic acid anion, hydrogen peroxide, water, urea, polyol, glycerol, pyrimidine, 7H-purine, nucleoside, diarsenic trioxide
Protein: Aqp9 (P56627) - Aquaporin-9 - Rattus norvegicus (Rat) - 6 TMS - Membrane / Multi-pass membrane protein
PMIDs: 9733774, 10205677, 15489334
Pfam: PF00230

1.A.8.9.3  Major aquaglyceroporin, LmAQP1: transports water, glycerol, methylglyoxal trivatent metalloids, dihydroxyacetone, sugar alcohols, arsenite and antimonite. (Localized to the flagellum of the Leishmania promastigotes; used to regulate volume in response to hypoosmotic stress and functioning in osmotaxis) (Figarella et al., 2005; Gourbal et al, 2004). ProtozoaAqp1 of Leishmania major (Q6Q1Q6)
Substrates: sodium stibogluconate, water, methylglyoxal, dihydroxyacetone, glycerol, alditol
Protein: Q6Q1Q6 - Aquaglyceropoin - Leishmania major - 6 TMS - Mitochondrion inner membrane / Peripheral membrane protein
PMIDs: 15138256
Pfam: PF00230

1.A.8.9.4  Aquaporin 1 (permeable to water, glycerol, dihydroxyacetone and urea) (Uzcategui et al., 2004)
Example: Aqp1 of Trypanosoma brucei (Q6ZXT4) [Protozoan]
Substrates: water, urea, dihydroxyacetone, glycerol
Protein: AQP1 (Q6ZXT4) - Aquaglyceroporin-1 - Trypanosoma brucei brucei - 6 TMS - Cell membrane / Multi-pass membrane protein
PMIDs: 15294911
Pfam: PF00230

1.A.8.9.5  Aquaporin 10 of 301 aas and 6 TMSs. Cell- and tissue-specific expression of AQP-0, AQP-3, and AQP-10 in the testis, efferent ducts, and epididymis has been demonstrated (Hermo et al. 2019). It is also present in keratinocytes and the stratum corneum (Jungersted et al. 2013).
Example: Aqp10 of Homo sapiens [Eukaryota, Metazoa]
Substrates: water
Protein: AQP10 (Q96PS8) - Aquaporin-10 - Homo sapiens (Human) - 6 TMS - Membrane / Multi-pass membrane protein
Structures: 6F7H

1.A.8.9.6  Glycerol/water/urea/arsenic trioxide-transporting channel protein, aqaporin 7 or Aqp7, but water is a poor substrate (Palmgren et al. 2017). Present in adipose tissue where it allows glycerol efflux. Defects result in increased accumulation of triglycerides, obesity and adult onset (type 2) diabetes (Lebeck 2014). It may be a drug target for anti-type 2 diabetes (Méndez-Giménez et al. 2018). AQP-7- and AQP-9-mediated glycerol transport in tanycyte cells may be under hormonal control to use glycerol as an energy source during the mouse estrus cycle (Yaba et al. 2017). It may also influence whole body energy metabolism (Iena and Lebeck 2018).
Example: Aqp7 of Homo sapiens [Eukaryota, Metazoa]
Substrates: water, urea, glycerol, diarsenic trioxide
Protein: AQP7 (O14520) - Aquaporin-7 - Homo sapiens (Human) - 6 TMS - Membrane / Multi-pass membrane protein
Structures: 6KXW, 6N1G, 6QZI, 6QZJ

1.A.8.9.7  Glycerol facilitator, Yf1054c (70.5 kDa protein) (Oliveira et al., 2003)
Example: Yf1054c of Saccharomyces cerevisiae (P43549) [Eukaryota, Fungi]
Substrates: glycerol
Protein: AQY3 (P43549) - Aquaglycerol porin AQY3 - Saccharomyces cerevisiae (strain ATCC 204508 / S288c) (Baker's yeast) - 6 TMS - Membrane / Multi-pass membrane protein
PMIDs: 7670463, 17322287, 16847258, 18407956
Pfam: PF00230

1.A.8.9.8  Glycerol uptake facilitator of 393 aas
Example: Glycerol transporter of Cordyceps militaris (Caterpillar fungus) [Eukaryota, Fungi]
Substrates: glycerol
Protein: G3JCK4 - Glycerol uptake facilitator, putative - Cordyceps militaris (strain CM01) (Caterpillar fungus) - 7 TMS

1.A.8.9.9  Aquaporin/glycerol facilitator of 294 aas and 6 TMSs. May play a role in freeze tolerance (Hirota et al. 2015).
Example: Aqp-9 of Xenopus tropicalis [Eukaryota, Metazoa]
Substrates: water, glycerol
Protein: aqp9 (F6QEC2) - Uncharacterized protein - Xenopus tropicalis (Western clawed frog) - 6 TMS

1.A.8.9.10  Aqp9 or Aqp-h9 of 294 aas. Takes up glycerol as well as water, and thereby contributes to freeze tolerance (Hirota et al. 2015). An almost identical orthologue, HC-9 in Dryophytes chrysoscelis (gray treefrog), similarly facilitates glycerol permeability. Both the transcriptional and translational levels of HC-9 change in response to thermal challenges, with a unique increase in liver during freezing and thawing (Stogsdill et al. 2017).
Example: Aqp9 of Hyla japonica [Eukaryota, Metazoa]
Substrates: water, glycerol
Protein: BAR45953 - BAR45953.1 aquaporin-9 - Dryophytes japonicus - 6 TMS

1.A.8.9.11  Aqp1 of 304 aas and 6 TMSs; the most abundant transmembrane protein in the tegument of Schistosoma mansoni. This protein is expressed in all developmental stages and seems to be essential in parasite survival since it plays a crucial role in osmoregulation, nutrient transport and drug uptake (Figueiredo et al. 2014).
Example: Aqp1 of Schistosoma mansoni (Blood fluke) [Eukaryota, Metazoa]
Substrates: water
Protein: C4PYI6 - Aquaporin - Schistosoma mansoni (Blood fluke) - 6 TMS